EC 1.14.11.18: phytanoyl-CoA dioxygenase (BRENDA)
Synonyms: PAHX, PhyH, Phytanic acid oxidase, phytanoyl-CoA 2-hydroxylase, Phytanoyl-CoA alpha-hydroxylase, phytanoyl-CoA hydroxylase

Protein:
- Platyrrhini, Homo sapiens, Bombyx mori [Zomer 2000, Kershaw 2001, Mukherji 2002, Chen 2001, Foulon 2003, BRENDA reference 765664]
- 26 T4-like myoviruses, including 10 from non-cyanobacterial myoviruses and 16 from marine cyanobacterial myoviruses, isolated from Prochlorococcus sp. and Synechococcus sp.; Caudoviricetes [Sullivan 2010]
- human; Homo sapiens [Jansen 1996, Mihalik 1997, Jansen 1998, Jansen 1997, Chahal 1998, Jansen 1999a, Zomer 2000, Croes 2000]
- mouse; Mus musculus [Zomer 2000]
- rat; Rattus norvegicus [Mihalik 1995, Jansen 1997, Jansen 1999b, Zomer 2000, Croes 2000]
- PHYH (O14832); Homo sapiens [Mukherji 2001, Searls 2005, McDonough 2005, Stepien 2017]

Natural substrates and products:
- Resum disease might be characterized by an accumulation of not only phytanic acid but also ther 3-alkyl-branched fatty acids; Homo sapiens [Foulon 2003]
- interaction between PAHX and the A2 domain of the coagulation factor VIII is a part responsible for the low-level expression of factor VIII; Homo sapiens [Chen 2001]
- phytanoyl-CoA + 2-oxoglutarate + O2 -> 2-hydroxyphytanoyl-CoA + succinate + CO2 (Refsums disease ia a neurological syndrome characterized by adult-onset retinitis pigmentosa, anosemia, sensory neuropathy and phytanic acidaemia. Many cases are caused by mutations in peroxidomal oxygenase phytanoyl-CoA 2-hydroxylase); Homo sapiens [Mukherji 2001]

Substrates and products:
- no activity with isovaleryl-CoA, 4-phenyl-3-methylbutanoyl-CoA, 3-methylpentanoyl-CoA, hexadecanoyl-CoA, octanoyl-CoA, prostanoyl-CoA or 4-methylnonaoyl-CoA. Chain length of at least seven carbon atoms is a prerequisite for PAHX-dependent hydroxylation. The optimal chain length appears to be 9-12 carbon atoms. The branch at position 3 is a prerequisite for the activity of PAHX; Homo sapiens [Foulon 2003]
- 3,7-dimethyloctan-6-enoyl-CoA + 2-oxoglutarate + O2 -> 3,7-dimethyl-2-hydroxyocta-7-enoyl-CoA + succinate + CO2 (75.2 of the activity with 3-methylhexadecanoyl-CoA); Homo sapiens [Foulon 2003]
- 3-ethylnonanoyl-CoA + 2-oxoglutarate + O2 -> 3-ethoxy-2-hydroxyhexadecanoyl-CoA + succinate + CO2 (64.7% of the activity with 3-methylhexadecanoyl-CoA); Homo sapiens [Foulon 2003]
- 3-methyl-5-phenyl-pentanoyl-CoA + 2-oxoglutarate + O2 -> 2-hydroxy-3-methyl-5-phenylpentanoyl-CoA + succinate + CO2 (53% of the activity with 3-methylhexadecanoyl-CoA); Homo sapiens [Foulon 2003]
- 3-methyldodecanoyl-CoA + 2-oxoglutarate + O2 -> 2-hydroxy-3-methyldodecanoyl-CoA + succinate + CO2 (110% of the activity with 3-methylhexadecanoyl-CoA); Homo sapiens [Foulon 2003]
- 3-methylheptanoyl-CoA + 2-oxoglutarate + O2 -> 2-hydroxy-3-methylheptanoyl-CoA + succinate + CO2 (16.2% of the activity with 3-methylhexadecanoyl-CoA); Homo sapiens [Foulon 2003]
- 3-methylhexadecanoyl-CoA + 2-oxoglutarate + O2 -> 2-hydroxy-3-methylhexadecanoyl-CoA + succinate + CO2; Homo sapiens, Rattus norvegicus [Croes 2000, Foulon 2003]
- 3-methylnonanoyl-CoA + 2-oxoglutarate + O2 -> 2-hydroxy-3-methylnonanoyl-CoA + succinate + CO2 (111% of the activity with 3-methylhexadecanoyl-CoA); Homo sapiens [Foulon 2003]
- 3-methylundecanoyl-CoA + 2-oxoglutarate + O2 -> 2-hydroxy-3-methylundecanoyl-CoA + succinate + CO2 (110% of the activity with 3-methylhexadecanoyl-CoA); Homo sapiens [Foulon 2003]
- butanoyl-CoA + 2-oxoglutarate + O2 -> 2-hydroxybutanoyl-CoA + succinate + CO2; Homo sapiens [Mukherji 2002]
- decanoyl-CoA + 2-oxoglutarate + O2 -> 2-hydroxydecanoyl-CoA + succinate + CO2; Homo sapiens [Mukherji 2002]
- dodecanoyl-CoA + 2-oxoglutarate + O2 -> 2-hydroxydodecanoyl-CoA + succinate + CO2; Homo sapiens [Mukherji 2002]
- hexadecanoyl-CoA + 2-oxoglutarate + O2 -> 2-hydroxyhexadecanoyl-CoA + succinate + CO2; Homo sapiens [Mukherji 2002]
- hexanoyl-CoA + 2-oxoglutarate + O2 -> 2-hydroxyhexanoyl-CoA + succinate + CO2; Homo sapiens [Mukherji 2002]
- isovaleryl-CoA + 2-oxoglutarate + O2 -> ?; Homo sapiens [Mukherji 2002, McDonough 2005]
- octadecanoyl-CoA + 2-oxoglutarate + O2 -> 2-hydroxyoctadecanoyl-CoA + succinate + CO2; Homo sapiens [Mukherji 2002]
- octanoyl-CoA + 2-oxoglutarate + O2 -> 2-hydroxyoctanoyl-CoA + succinate + CO2; Homo sapiens [Mukherji 2002]
- phytanoyl-CoA + 2-oxoglutarate + O2 -> 2-hydroxyphytanoyl-CoA + succinate + CO2; Homo sapiens [Mukherji 2002, Foulon 2003]
- phytanoyl-CoA + 2-oxoglutarate + O2 -> 2-hydroxyphytanoyl-CoA + succinate + CO2 (3R and 3S epimers are hydroxylated with approximately equal efficiency. Both unprocessed proenzyme and mature form of PAHX are fully active); Homo sapiens [Kershaw 2001]
- phytanoyl-CoA + 2-oxoglutarate + O2 -> alpha-hydroxyphytanoyl-CoA + succinate + CO2; Rattus norvegicus, Homo sapiens [Mihalik 1995, Jansen 1996, Mihalik 1997, Jansen 1998, Chahal 1998, Jansen 1999a, Jansen 1999b, Zomer 2000, Croes 2000]
- phytanoyl-CoA + 2-oxoglutarate + O2 -> alpha-hydroxyphytanoyl-CoA + succinate + CO2 (no activity with octadecanoyl-CoA, lignoceroyl-CoA, 2-methylhexadecanoyl-CoA and 4,8,12-trimethyltridecanoyl-CoA); Homo sapiens [Croes 2000]
- phytanoyl-CoA + 2-oxoglutarate + O2 => 2-hydroxyphytanoyl-CoA + succinate + CO2; Homo sapiens [McDonough 2005]
- tetradecanoyl-CoA + 2-oxoglutarate + O2 -> 2-hydroxytetradecanoyl-CoA + succinate + CO2; Homo sapiens [Mukherji 2002]

Cofactors:
- UTP, CTP, ITP, AMP, ADP, NAD+ and FAD can not act as cofactors, ATP and GTP can be replaced by adenosine-5'-O-(3-thiotriphosphate), adenylylimidodiphosphate, adenylyl-(beta,gamma-methylene)-diphosphonate and guanylyl-imidodiphosphate; Homo sapiens [Croes 2000]
- ATP; Homo sapiens, Rattus norvegicus [Croes 2000]
- GTP; Homo sapiens [Croes 2000]

Metals and ions:
- Cu2+, Mn2+ or Zn2+ can not replace Fe2+; Homo sapiens [Jansen 1998]
- Fe2+; Homo sapiens [McDonough 2005]
- Fe2+ (optimal activity at 0.5 mM); Homo sapiens [Jansen 1998]
- Fe2+ (requirement); Rattus norvegicus, Homo sapiens [Mihalik 1995, Jansen 1996, Mihalik 1997, Jansen 1998, Jansen 1999b, Croes 2000]
- Iron (Fe2+ required. Maximal activity is 0.05-0.1 mM Fe2+ in absence of ATP); Homo sapiens [Searls 2005]
- Iron (required); Homo sapiens [Kershaw 2001, Mukherji 2001]
- Mg2+; Rattus norvegicus [Croes 2000]

Activators (+):
- 2-hydroxyphytanoyl-CoA; Homo sapiens [McDonough 2005]
- albumin (0.05 mM 3-methylhexadecanoyl-CoA, no hydroxylation in absence of albumin. Hydroxylation of 3-methylnonanoyl-CoA or 3-methyldodecanoyl-CoA is much less dependent on the presence of albumin); Homo sapiens [Foulon 2003]
- ascorbate (2.5fold induction at 5 mM); Homo sapiens [Jansen 1998]
- ascorbate (at 1mM); Rattus norvegicus [Mihalik 1995, Jansen 1999b]
- ATP (at 0.1 mM Fe2+ 4 mM ATP inhibits enzyme activity. At increased Fe2+ concentrations ATP stimulates with a maximum at 64 mM ATP for 1.0 mM Fe2+); Homo sapiens [Searls 2005]
- GTP (at 0.1 mM Fe2+ 4 mM GTP inhibits enzyme activity. At increased Fe2+ concentrations ATP stimulates with a maximum at 64 mM GTP for 1.0 mM Fe2+); Homo sapiens [Searls 2005]
- imidazole (at 0.1 mM Fe2+ 4 mM ATP inhibits enzyme activity. At increased Fe2+ concentrations ATP stimulates with a maximum at 64 mM ATP for 1.0 mM Fe2+); Homo sapiens [Searls 2005]
- imidazole (stimulates at 1.0 mM Fe2+); Homo sapiens [Searls 2005]
- SCP-2 (phytanoylis efficiently 2-hydroxylated by PAHX in vitro in the presence of mature SCO-2. SCP-2 increases discrimination between straight-chain and branched-chain substrates, i.e. it decreases activity with straight chain substrates and increase activity with branched-chain substrates. In vivo substrates for PAHX may be SCP-2 complexes); Homo sapiens [Mukherji 2002]

Inhibitors (-):
- not inhibited by bifonazole, clotrimazole, miconazole, ketoconazole; Homo sapiens [Jansen 1998]
- 2-methylhexadecanoyl-CoA (56% of control activity); Homo sapiens [Croes 2000]
- ATP (at 0.1 mM Fe2+ 4 mM ATP inhibits enzyme activity. At increased Fe2+ concentrations ATP stimulates with a maximum at 64 mM ATP for 1.0 mM Fe2+); Homo sapiens [Searls 2005]
- GTP (at 0.1 mM Fe2+ 4 mM ATP inhibits enzyme activity. At increased Fe2+ concentrations ATP stimulates with a maximum at 64 mM ATP for 1.0 mM Fe2+); Homo sapiens [Searls 2005]
- hexadecanoyl-CoA (74% of control activity); Homo sapiens [Croes 2000]
- propyl gallate (no activity with 1 mM, interacts with iron binding); Homo sapiens [Jansen 1998]

KM:
- 0.0408 mM for 3-methylhexadecanoyl-CoA; Homo sapiens [Foulon 2003]
- 0.049 mM for 2-oxoglutarate; Homo sapiens [Jansen 1998]

Specific activity:
- 0.000001 µmol/min/mg (in kidney cell line COS-1, activity can be induced 4fold by phytanic acid); Platyrrhini [Zomer 2000]
- 0.0000018 µmol/min/mg (in embryonic carcinoma cell line P19-EC, activity can be induced 4fold by phytanic acid); Mus musculus [Zomer 2000]
- 0.000002 µmol/min/mg (in kidney cell line 293, activity can be induced 4fold by phytanic acid); Homo sapiens [Zomer 2000]
- 0.0000022 µmol/min/mg (in fibroblast homogenate); Homo sapiens [Jansen 1999a]
- 0.0000031 µmol/min/mg (in hepatoma cell line HepG2, no induction by phytanic acid); Homo sapiens [Zomer 2000]
- 0.000024 µmol/min/mg (in hepatoma cell line FaO, activity can be induced 2.5fold by phytanic acid); Rattus norvegicus [Zomer 2000]
- 0.000041 µmol/min/mg (in liver homogenate); Homo sapiens [Jansen 1996, Jansen 1998, Jansen 1999a]
- 0.0001 µmol/min/mg (in purified peroxisomes); Rattus norvegicus [Mihalik 1995]
- 0.00026 µmol/min/mg (in purified liver peroxisomes); Rattus norvegicus [Jansen 1999b]

Function:
- role of 2-oxoglutarate during cyanophage infection, overview; Caudoviricetes [Sullivan 2010]
- malfunction (after knocking out the PHYHD1 by using CRISPR/Cas9, the chorion genes are significantly downregulated. The silencing of PHYHD1 leads to the downregulation of many chorion protein genes, thus directly causing giant eggs); Bombyx mori [BRENDA reference 765664]
- malfunction (infantile-onset Adult Refsum's disease due to phytanoyl-CoA hydroxylase ((PHYH) c.164delT, p.L55fsX12) mutation. The challenges of a successful pregnancy in a patient with Adult Refsums disease due to phytanoyl-CoA hydroxylase deficiency); Homo sapiens [Stepien 2017]
- physiological function (phytanoyl-CoA dioxygenase domain-containing protein 1 plays an important role in egg shell formation of Bombyx mori); Bombyx mori [BRENDA reference 765664]

Localisation:
- peroxisome; Rattus norvegicus, Homo sapiens [Mihalik 1995, Jansen 1996, Jansen 1997, Jansen 1999b, Mukherji 2001, Searls 2005, McDonough 2005]

Source tissue:
- embryonic cell line (embryonic carcinoma cell line); Mus musculus [Zomer 2000]
- hepatoma cell line; Homo sapiens, Rattus norvegicus [Zomer 2000]
- kidney; Homo sapiens, Platyrrhini [Zomer 2000]
- liver; Rattus norvegicus, Homo sapiens [Mihalik 1995, Jansen 1996, Jansen 1998, Jansen 1997, Jansen 1999a, Jansen 1999b, Croes 2000, Kershaw 2001, Mukherji 2001, Chen 2001]
- skin fibroblast; Homo sapiens [Chahal 1998, Jansen 1999a]

Post-translational modification:
- proteolytic modification (unprocessed proenzyme contains a N-terminal peroxisomal targeting sequence that is cleaved to give mature PAHX. Both forms are able to hydroxylate a range of CoA derivatives, but under the same assay conditions, the N-terminal Hexa-His-tagged unprocessed form is less active than the nontagged mature form); Homo sapiens [Searls 2005]

Variants:
- D177A (mutant enzyme does not catalyze hydroxylation of phytanoyl-CoA); Homo sapiens [Mukherji 2001]
- D177A (no activity with phytanoyl-CoA); Homo sapiens [Searls 2005]
- E197Q (disruption of the 2-oxoglutarate binding pocket); Homo sapiens [McDonough 2005]
- F275S (places a polar side chain in a hydrophobic pocket and possibly interferes with the overall structure or impair protein folding); Homo sapiens [McDonough 2005]
- G204S (disruption of the 2-oxoglutarate binding pocket, uncouples 2-oxoglutarate and phytanoyl-CoA oxidation); Homo sapiens [McDonough 2005]
- G204S (mutation causes partial uncoupling of 2-oxoglutarate conversion from phytanoyl-CoA oxidation); Homo sapiens [Mukherji 2001]
- H175A (mutant enzyme does not catalyze hydroxylation of phytanoyl-CoA); Homo sapiens [Mukherji 2001]
- H175A (no activity with phytanoyl-CoA); Homo sapiens [Searls 2005]
- H213A (insoluble mutant enzyme); Homo sapiens [Searls 2005]
- H259A (mutation removes two of the hydrogen bonds and probably destabilizes the beta-turn, which in turn destabilizes the core double stranded beta-helix); Homo sapiens [McDonough 2005]
- H264A (activity with phytanoyl-CoA is 7.5 of the wild-type activity); Homo sapiens [Searls 2005]
- I199F (disruption of the 2-oxoglutarate binding pocket); Homo sapiens [McDonough 2005]
- N269H (disruption of the 2-oxoglutarate binding pocket, uncouples 2-oxoglutarate and phytanoyl-CoA oxidation); Homo sapiens [McDonough 2005]
- N269H (mutation causes partial uncoupling of 2-oxoglutarate conversion from phytanoyl-CoA oxidation); Homo sapiens [Mukherji 2001]
- N83Y (disruption of protein-protein interactions proposed to involve PAHX, such as that with sterol carrier protein-2, proposed to be responsible for solubilization and presentation of phytanoyl-CoA to PAHX); Homo sapiens [McDonough 2005]
- P29S (clinically observed mutant is fully active, mutation may result in a defective targeting of the protein to peroxisomes); Homo sapiens [Mukherji 2001]
- Q176A (activity with phytanoyl-CoA is 16.3% of the wild-type activity); Homo sapiens [Searls 2005]
- Q176K (mutation causes partial uncoupling of 2-oxoglutarate conversion from phytanoyl-CoA oxidation); Homo sapiens [Mukherji 2001]
- R245Q (disruption of protein-protein interactions proposed to involve PAHX, such as that with sterol carrier protein-2, proposed to be responsible for solubilization and presentation of phytanoyl-CoA to PAHX); Homo sapiens [McDonough 2005]
- R275Q (mutation results in impaired 2-oxoglutarate binding); Homo sapiens [Mukherji 2001]
- R275Q (very low catalytic activity); Homo sapiens [McDonough 2005]
- R275W (mutation results in impaired 2-oxoglutarate binding); Homo sapiens [Mukherji 2001]
- R275W (very low catalytic activity); Homo sapiens [McDonough 2005]
- W193R (disruption of the 2-oxoglutarate binding pocket); Homo sapiens [McDonough 2005]

Molecular weight:
- 33000 Da (purified protein, SDS-PAGE); Rattus norvegicus [Jansen 1997]
- 35000 Da (purified protein, SDS-PAGE); Rattus norvegicus [Jansen 1999b]
- 35400 Da (mature protein after cleavage of presumed leader sequence, calculation from cDNA sequence); Homo sapiens [Jansen 1997]
- 35440 Da (calculated from amino acid sequence without N-terminal methionine); Homo sapiens [McDonough 2005]
- 38600 Da (calculated from amino acid sequence); Rattus norvegicus [Jansen 1999b]
- 41200 Da (precursor protein with peroxisomal targeting signal type 2, calculation from cDNA sequence); Homo sapiens [Jansen 1997]

pH optimum:
- 7.5; Homo sapiens, Rattus norvegicus [Jansen 1998, Jansen 1999b]

pH range:
- 6.5-8.5 (at pH 6.5 over 80%, at pH 8.5 50% of control activity); Homo sapiens [Jansen 1998]

Crystal structure:
- hanging drop vapour diffusion method in 21% polyethylene glycol 3350, 0.3 M triammonium citrate, pH 7.1, at 18°C; Homo sapiens [McDonough 2005]

Cloning:
- expressed in Escherichia coli; Homo sapiens [McDonough 2005]
- in bacterial expression vector pMALc2; Homo sapiens [Mihalik 1997]
- in bacterial expression vector pQE-31; Homo sapiens [Croes 2000]
- in mammalian expression vector pcDNA3; Homo sapiens [Chahal 1998]
- in yeast expression vector; Homo sapiens [Jansen 1999a]
- in yeast expression vector pEL26 and pEL30; Rattus norvegicus [Jansen 1999b]
- T4-like cyanopohage, marine cyanobacterial and non-cyanobacterial, genotyping, overview; Caudoviricetes [Sullivan 2010]
- wild-type and mutant enzymes, expression in Escherichia coli; Homo sapiens [Mukherji 2001]

Purification:
- carboxymethyl-Sepharose cation exchange chromatography and Superdex S75 gel filtration; Homo sapiens [McDonough 2005]

Application:
- diagnostics (assays for Refsums disease should not be based on PAHX activity alone. At least four different types of mutation cause loss of PAHX activity in vivo. Mutations to the peroxisomal targeting sequence do not affect catalytic function but probably affect targeting or degradation of the enzyme. A second group of mutations, including truncation and missense mutations, results in total loss of activity. A third group of mutations results in uncoupling of substrate oxidation from that of 2-oxoglutarate. A fourth group of mutations causes partial inactivation by hindering binding/utilization of the 2-oxoglutarate cosubstrate and/or iron(II) cofactor. From the therapeutic and biochemical view-point the latter two groups are particularly interesting since it may be possible to restore their activity with modified cosubstrates); Homo sapiens [Mukherji 2001]
- diagnostics (the substrate phytanoyl-CoA is difficult to handle because of its amphipathic properties. Commercially available alternative substrates, such as hexadecanoyl-CoA or isovaleryl-CoA are potentially usefull); Homo sapiens [Mukherji 2002]
- medicine (treatment of Refsum disease); Homo sapiens [McDonough 2005]

Names used:
- PAHX; Homo sapiens [Kershaw 2001, Chen 2001, Foulon 2003, Searls 2005, McDonough 2005]
- PhyH; Homo sapiens [Stepien 2017]
- PHYHD1; Bombyx mori [BRENDA reference 765664]
- phytanoyl-CoA 2-hydroxylase; Homo sapiens [Kershaw 2001, McDonough 2005]
- phytanoyl-CoA dioxygenase domain containing protein 1; Bombyx mori [BRENDA reference 765664]

References:
[Mihalik 1995] Mihalik, S.J.; Rainville, A.M.; Watkins, P.A. Phytanic acid oxidation in rat liver peroxisomes. Production of alpha-hydroxyphytanoyl-CoA and formate is enhanced by dioxygenase cofactors (1995), Eur. J. Biochem., 232, 545-551.
[Jansen 1996] Jansen, G.A.; Mihalik, S.J.; Watkins, P.A.; Moser, H.W.; Jakobs, C.; Denis, C.; Wanders, R.J.A. Phytanoyl-CoA hydroxylase is present in human liver, located in peroxisomes, and deficient in Zellweger syndrome: direct, unequivocal evidence for the new, revised pathway of phytanic acid alpha-oxidation in humans (1996), Biochem. Biophys. Res. Commun., 229, 205-210.
[Mihalik 1997] Mihalik, S.J.; Morrell, J.C.; Kim, D.; Sacksteder, K.A.; Watkins, P.A.; Gould, S.J. Identification of PAHX, a Refsum disease gene (1997), Nature Genet., 17, 185-189.
[Jansen 1998] Jansen, G.A.; Mihalik, S.J.; Watkins, P.A.; Jakobs, C.; Moser, H.W.; Wanders, R.J.A. Characterization of phytanoyl-Coenzyme A hydroxylase in human liver and activity measurements in patients with peroxisomal disorders (1998), Clin. Chim. Acta, 271, 203-211.
[Jansen 1997] Jansen, G.A.; Ofman, R.; Ferdinandusse, S.; Ijlst, L.; Muijsers, A.O.; Skjeldal, O.H.; Stokke, O.; Jakobs, C.; Besley, G.T.N.; Wraith, J.E.; Wanders, R.J.A. Refsum disease is caused by mutations in the phytanoyl-CoA hydroxylase gene (1997), Nature Genet., 17, 190-193.
[Chahal 1998] Chahal, A.; Khan, M.; Pai, S.G.; Barbosa, E.; Singh, I. Restoration of phytanic acid oxidation in Refsum disease fibroblasts from patients with mutations in the phytanoyl-CoA hydroxylase gene (1998), FEBS Lett., 429, 119-122.
[Jansen 1999a] Jansen, G.A.; Ferdinandusse, S.; Hogenhout, E.M.; Verhoeven, N.M.; Jakobs, C.; Wanders, R.J.A. Phytanoyl-CoA hydroxylase deficiency. Enzymological and molecular basis of classical Refsum disease (1999), Adv. Exp. Med. Biol., 466, 371-376.
[Jansen 1999b] Jansen, G.A.; Ofman, R.; Denis, S.; Ferdinandusse, S.; Hogenhout, E.M.; Jakobs, C.; Wanders, R.J.A. Phytanoyl-CoA hydroxylase from rat liver: protein purification and cDNA cloning with implications for the subcellular localization of phytanic acid alpha-oxidation (1999), J. Lipid Res., 40, 2244-2254.
[Zomer 2000] Zomer, A.W.M.; Jansen, G.A.; Van der Burg, B.; Verhoeven, N.M.; Jakobs, C.; Van der Saag, P.T.; Wanders, R.J.A.; Poll-The, B.T. Phytanoyl-CoA hydroxylase activity is induced by phytanic acid (2000), Eur. J. Biochem., 267, 4063-4067.
[Croes 2000] Croes, K.; Foulon, V.; Casteels, M.; Van Veldhoven, P.P.; Mannaerts, G.P. Phytanoyl-CoA hydroxylase: recognition of 3-methyl-branched acyl-CoAs and requirement for GTP or ATP and Mg2+ in addition to its known hydroxylation cofactors (2000), J. Lipid Res., 41, 629-636.
[Kershaw 2001] Kershaw, N.J.; Mukherji, M.; MacKinnon, C.H.; Claridge, T.D.; Odell, B.; Wierzbicki, A.S.; Lloyd, M.D.; Schofield, C.J. Studies on phytanoyl-CoA 2-hydroxylase and synthesis of phytanoyl-coenzyme A (2001), Bioorg. Med. Chem. Lett., 11, 2545-2548.
[Mukherji 2002] Mukherji, M.; Kershaw, N.J.; Schofield, C.J.; Wierzbicki, A.S.; Lloyd, M.D. Utilization of sterol carrier protein-2 by phytanoyl-CoA 2-hydroxylase in the peroxisomal alpha oxidation of phytanic acid (2002), Chem. Biol., 9, 597-605.
[Mukherji 2001] Mukherji, M.; Chien, W.; Kershaw, N.J.; Clifton, I.J.; Schofield, C.J.; Wierzbicki, A.S.; Lloyd, M.D. Structure-function analysis of phytanoyl-CoA 2-hydroxylase mutations causing Refsum's disease (2001), Hum. Mol. Genet., 10, 1971-1982.
[Chen 2001] Chen, C.; Wang, Q.; Fang, X.; Xu, Q.; Chi, C.; Gu, J. Roles of phytanoyl-CoA alpha-hydroxylase in mediating the expression of human coagulation factor VIII (2001), J. Biol. Chem., 276, 46340-46346.
[Foulon 2003] Foulon, V.; Asselberghs, S.; Geens, W.; Mannaerts, G.P.; Casteels, M.; van Veldhoven, P.P. Further studies on the substrate spectrum of phytanoyl-CoA hydroxylase: implications for Refsum disease? (2003), J. Lipid Res., 44, 2349-2355.
[Searls 2005] Searls, T.; Butler, D.; Chien, W.; Mukherji, M.; Lloyd, M.D.; Schofield, C.J. Studies on the specificity of unprocessed and mature forms of phytanoyl-CoA 2-hydroxylase and mutation of the iron binding ligands (2005), J. Lipid Res., 46, 1660-1667.
[McDonough 2005] McDonough, M.A.; Kavanagh, K.L.; Butler, D.; Searls, T.; Oppermann, U.; Schofield, C.J. Structure of human phytanoyl-CoA 2-hydroxylase identifies molecular mechanisms of Refsum disease (2005), J. Biol. Chem., 280, 41101-41110.
[Sullivan 2010] Sullivan, M.B.; Huang, K.H.; Ignacio-Espinoza, J.C.; Berlin, A.M.; Kelly, L.; Weigele, P.R.; DeFrancesco, A.S.; Kern, S.E.; Thompson, L.R.; Young, S.; Yandava, C.; Fu, R.; Krastins, B.; Chase, M.; Sarracino, D.; Osburne, M.S.; Henn, M.R.; Chisholm, S.W. Genomic analysis of oceanic cyanobacterial myoviruses compared with T4-like myoviruses from diverse hosts and environments (2010), Environ. Microbiol., 12, 3035-3056.
[Stepien 2017] Stepien, K.M.; Wierzbicki, A.S.; Poll-The, B.T.; Waterham, H.R.; Hendriksz, C.J. The challenges of a successful pregnancy in a patient with adult refsums disease due to phytanoyl-CoA hydroxylase deficiency (2017), JIMD Rep., 33, 49-53 .
[BRENDA reference 765664] BRENDA reference 765664